# Lysine--tRNA ligase (KARS, UniProt Q15046)

Organism: Homo sapiens
EC: 6.1.1.6
Copies in the complex: 2

## Function
Catalyzes the specific attachment of an amino acid to its cognate tRNA in a 2 step reaction: the amino acid (AA) is first activated by ATP to form AA-AMP and then transferred to the acceptor end of the tRNA. When secreted, acts as a signaling molecule that induces immune response through the activation of monocyte/macrophages. Catalyzes the synthesis of diadenosine oligophosphate (Ap4A), a signaling molecule involved in the activation of MITF transcriptional activity. Interacts with HIV-1 virus GAG protein, facilitating the selective packaging of tRNA(3)(Lys), the primer for reverse transcription initiation.

## Reactions catalysed
Adenosine triphosphate + L-Lysine + tRNA(Lys) => Adenosine monophosphate + Pyrophosphate + L-Lysyl-tRNA(Lys)